Glycoprotein-N-acetylgalactosamine 3-beta-galactosyltransferase 1 (gene C1GALT1, UniProt Q9NS00, HMDBP06975, locus 7p21.3); also called B3Gal-T8, Beta-1,3-galactosyltransferase, C1GalT1, Core 1 O-glycan T-synthase, Core 1 UDP-galactose:N-acetylgalactosamine-alpha-R beta 1,3-galactosyltransferase 1, Core 1 beta1,3-galactosyltransferase 1, Core 1 beta3-Gal-T1

Organism: Homo sapiens
EC: 2.4.1.122
Location: Membrane; Single-pass type II membrane protein
General function: Involved in transferase activity, transferring glycosyl groups
Specific function: Glycosyltransferase that generates the core 1 O-glycan Gal-beta1-3GalNAc-alpha1-Ser/Thr (T antigen), which is a precursor for many extended O-glycans in glycoproteins. Plays a central role in many processes, such as angiogenesis, thrombopoiesis and kidney homeostasis development.
Domains: Fringe (PF02434)

Reactions
Uridine diphosphategalactose + glycoprotein N-acetyl-D-galactosamine = Uridine 5'-diphosphate + glycoprotein D-galactosyl-(1->3)-N-acetyl-D-galactosamine (experimental data)
UDP-D-galactose + Tn antigen = UDP+T antigen (experimental data; R05908)

Associated metabolites
Magnesium; N-Acetylgalactosamine; Uridine diphosphategalactose; Uridine 5'-diphosphate

Pathways
Mucin type O-glycan biosynthesis (map00512); protein glycosylation

Gene Ontology
Biological process: cell differentiation; post-translational protein modification; kidney development; angiogenesis; O-glycan processing
Cellular component: integral to membrane; Golgi membrane
Component: membrane; cell part
Function: catalytic activity; transferase activity, transferring glycosyl groups; transferase activity
Molecular function: glycoprotein-N-acetylgalactosamine 3-beta-galactosyltransferase activity; metal ion binding

References
PMID 15489334, PMID 12690205, PMID 12853948, PMID 11677243, PMID 12464682, PMID 17228361, PMID 19357720